N(7)-methylguanine-tRNA biosynthesis in Mycobacterium sp. (strain KMS)

Class: tRNA modification

Member: tRNA (guanine-N(7)-)-methyltransferase, gene trmB (Mkms_0182), UniProt A1U992, EC 2.1.1.33
  guanosine(46) in tRNA + S-adenosyl-L-methionine = N(7)-methylguanosine(46) in tRNA + S-adenosyl-L-homocysteine [RHEA:42708]
  Function: Catalyzes the formation of N(7)-methylguanine at position 46 (m7G46) in tRNA.
  Evidence for the pathway: by sequence model
